L-isoleucine biosynthesis in Pelagibacter ubique (strain HTCC1062)

Class: Amino-acid biosynthesis

Sub-pathway: L-isoleucine from 2-oxobutanoate
Step 2 of 4: Ketol-acid reductoisomerase (NADP(+)), gene ilvC (SAR11_0001), UniProt Q4FPQ6, EC 1.1.1.86
  (2R)-2,3-dihydroxy-3-methylbutanoate + NADP(+) = (2S)-2-acetolactate + NADPH + H(+) [RHEA:22068]
  (2R,3R)-2,3-dihydroxy-3-methylpentanoate + NADP(+) = (S)-2-ethyl-2-hydroxy-3-oxobutanoate + NADPH + H(+) [RHEA:13493]
  Cofactors: Mg(2+)
  Function: Involved in the biosynthesis of branched-chain amino acids (BCAA). Catalyzes an alkyl-migration followed by a ketol-acid reduction of (S)-2-acetolactate (S2AL) to yield (R)-2,3-dihydroxy-isovalerate. In the isomerase reaction, S2AL is rearranged via a Mg-dependent methyl migration to produce 3-hydroxy-3-methyl-2-ketobutyrate (HMKB). In the reductase reaction, this 2-ketoacid undergoes a metal-dependent reduction by NADPH to yield (R)-2,3-dihydroxy-isovalerate.
  Evidence for the pathway: by sequence model
Step 3 of 4: Dihydroxy-acid dehydratase, gene ilvD (SAR11_0961), UniProt Q4FM19, EC 4.2.1.9
  (2R)-2,3-dihydroxy-3-methylbutanoate => 3-methyl-2-oxobutanoate + H2O [RHEA:24809]
  (2R,3R)-2,3-dihydroxy-3-methylpentanoate => (S)-3-methyl-2-oxopentanoate + H2O [RHEA:27694]
  Cofactors: [2Fe-2S] cluster, Mg(2+)
  Evidence for the pathway: by sequence model
